T cell differentiation enabled by ikzf1 Drer
GO-CAM causal activity model. Organism: Danio rerio.

Activities:
1. activity of ikzf1 [PMID 36496511]
   is causally upstream of or within T cell differentiation [PMID 36496511]

2. activity of ikzf1 [PMID 36496511]
   is causally upstream of or within lymphoid progenitor cell differentiation [PMID 36496511]

3. activity of ikzf1 [PMID 36496511]
   is causally upstream of or within myeloid cell differentiation [PMID 36496511]
Other statements:
- T cell differentiation
- ikzf1
- lymphoid progenitor cell differentiation
- molecular_function
- myeloid cell differentiation

Gene products: ikzf1